Zur regulon
Mycobacterium tuberculosis H37Rv, RegPrecise 3

Biological process: Zinc homeostasis
Effector: Zinc ion, (Zn2+)
Regulator family: FUR
Regulator locus tag: Rv2359
Regulog: Zur - Mycobacteriaceae
Regulator type: Transcription factor
Regulation mode: repressor
Size: 21 genes in 6 operons
Method: comparative genomics reconstruction; positions are relative to the first gene's start codon

Regulated operons:
- rpmB1. Sites: TATTGAAAATGATTGCCATTA at -99 (score 6.2); TGTCGAAAACTATTTTCAACA at -45 (score 5.2). Genes: rpmB1 (Rv0105c): 50S ribosomal protein L28.
- rpmB2-rpmG1-rpsN2-rpsR1. Sites: TATCGATAACAGTTTTCATTA at -103 (score 5.6); TGTCGAAAATGATTTTCAATA at -48 (score 5.8). Genes: rpmB2 (Rv2058c): 50S ribosomal protein L28; rpmG1 (Rv2057c): 50S ribosomal protein L33; rpsN2 (Rv2056c): SSU ribosomal protein S14p; rpsR1 (Rv2055c): 30S ribosomal protein S18.
- Rv0282-Rv0283-Rv0284-Rv0285-Rv0286-Rv0287-Rv0288-Rv0289-Rv0290-Rv0291-Rv0292. Site: TAATGAAAATCATGTTCAGTA at -186 (score 5.7). Genes: Rv0282: Conserved hypothetical protein (AAA ATPase?); Rv0283: hypothetical protein Rv0283; Rv0284: conserved hypothetical protein; Rv0285: PE domain-containing protein; Rv0286: PPE protein; Rv0287: PE family protein; Rv0288: hypothetical protein Rv0288; Rv0289: hypothetical protein Rv0289; Rv0290: hypothetical protein Rv0290; Rv0291: Extracellular subtilisin-like protease precursor (EC 3.4.21.-); Rv0292: hypothetical protein Rv0292.
- znuA-znuB. Sites: TATTGAAAATCATTTTCGACA at -85 (score 5.8); TAATGAAAACTGTTATCGATA at -30 (score 5.6). Genes: znuA (Rv2059): Zinc ABC transporter, periplasmic-binding protein ZnuA; znuB (Rv2060): Zinc ABC transporter, inner membrane permease protein ZnuB.
- yciC. Sites: TGTTGAAAATAGTTTTCGACA at -85 (score 5.2); TAATGGCAATCATTTTCAATA at -31 (score 6.2). Genes: yciC (Rv0106): Putative metal chaperone, involved in Zn homeostasis, GTPase of COG0523 family.
- ppe3-Rv0281. Site: TAATGAAAATCATGTTCATCA at -43 (score 5.7). Genes: ppe3 (Rv0280): PPE family protein, PPE3; Rv0281: hypothetical protein Rv0281.
